MNXR135151: N-Acyl-D-amino acid amidohydrolase

Reaction: Acid + a D-alpha-amino acid = N-Acyl-D-amino acid + H2O
Not balanced or not checked.
Compounds:
- Acid (MNXM162495; keggC:C00174)
- a D-alpha-amino acid (MNXM774; chebi:59871), C2H4NO2*, charge 0, SMILES [*][C@@H]([NH3+])C(=O)[O-]
- N-Acyl-D-amino acid (MNXM736207; seedM:cpd12866), C3H2NO3*2, charge -1, SMILES [*]C(=O)N[C@H]([*])C(=O)[O-]
- H2O (WATER; mnx:WATER), H2O, charge 0, SMILES [H]O[H]
EC numbers: 3.5.1.81 (N-acyl-D-amino-acid deacylase)

The same reaction in each source database:
- ModelSEED rxn06125 (N-Acyl-D-amino acid amidohydrolase; R02192): H2O + N-Acyl-D-amino acid = Acid + D-Amino acid
